GSDMENT switches apoptosis to secondary necrosis/pyroptosis
Emerging insights on the role of gasdermins in infection and inflammatory diseases. Lipeng Tang, et al. Clin Transl Immunology. 2020;9(10):e1186. PMC7533414, F5

GSDMENT switches apoptosis to secondary necrosis/pyroptosis. (a) Caspase‐3, which is activated by intrinsic or extrinsic apoptotic pathway, cleaves GSDME to generate the pyroptotic GSDMENT fragment, which permeabilises the plasma membrane and releases pro‐inflammatory DAMP molecules such as HMGB1, finally leading to secondary necrosis in macrophages. (b) Caspase‐3, which is activated by intrinsic or extrinsic apoptotic pathway, mediates GSDME cleavage to generate the pyroptotic GSDMENT fragment, which permeabilises the plasma membrane and releases LDH, finally leading to pyroptosis in cancer cells. CASP‐3, caspase‐3; Cyt c, cytochrome c; DAMP, danger‐associated molecular pattern; HMGB1, high mobility group box 1; LDH, lactate dehydrogenase.

Automatic matches of the figure's words to Homo sapiens gene names (unchecked): CASP3, GSDME, HMGB1
